# salutaridinol 7-O-acetyltransferase
KEGG ortholog K13393
Symbol: SALAT
EC: 2.3.1.150

Reactions catalysed
- Acetyl-CoA + Salutaridinol <=> CoA + 7-O-Acetylsalutaridinol (R04723)

Pathways
- Isoquinoline alkaloid biosynthesis (map00950)
- Metabolic pathways (map01100)
- Biosynthesis of secondary metabolites (map01110)

Modules
- Morphine biosynthesis, (S)-reticuline => morphine (M00944)

Functional classification
- Enzymes > 2. Transferases > 2.3  Acyltransferases > 2.3.1  Transferring groups other than aminoacyl groups > 2.3.1.150  salutaridinol 7-O-acetyltransferase

Cross-references
- GO: 0047180

References
- Grothe T et al. Molecular characterization of the salutaridinol 7-O-acetyltransferase involved in morphine biosynthesis in opium poppy Papaver somniferum. J Biol Chem 276:30717-23 (2001) doi:10.1074/jbc.M102688200
- Lenz R and Zenk MH. Acetyl coenzyme A:salutaridinol-7-O-acetyltransferase from papaver somniferum plant cell cultures. The enzyme catalyzing the formation of thebaine in morphine biosynthesis. J Biol Chem 270:31091-6 (1995) PMID:8537369
